Protein: CCAR1 (cell division cycle and apoptosis regulator 1)
Species: Homo sapiens
Database: PhosphoSitePlus regulatory sites
Protein type: Apoptosis; Nuclear receptor co-regulator; RNA splicing
UniProt: Q8IX12

Modified sites with a known effect (3):
- Y192 phosphorylation: RVLVEATyNPNMPFK | domain S1-like | process: apoptosis, induced | PMID 16543231
- S343 phosphorylation: RKRSRERsPRRERER | function: protein stabilization; ubiquitination | process: carcinogenesis, induced; cell growth, induced; apoptosis, inhibited; transcription, induced; signaling pathway regulation | note: inhibits ubiquitination of itself and induces ?-catenin stabilization, further inducing ?-catenin signalling | PMID 35522902
- T667 phosphorylation: SQLIARLtKQLKVEE | domain SAP | function: molecular association, regulation | process: cell growth, inhibited; apoptosis, induced | protein binding: WWTR1 (induced) | PMID 20594350
